Chlorphenamidine
Bombyx mori, Comparative Toxicogenomics Database, MeSH D002742

Interactions in context:
- Chlorphenamidine binds to and results in increased activity of OAMB protein (PMID 22232270)
